MNXR100762: Hydrolysis (non-enzymatic)

Reaction: 2-oxoglutarate + NH4(+) = 4-oxoglutaramate + H2O
Mass and charge balanced.
Compounds:
- 2-oxoglutarate (MNXM1368744; chebi:16810), C5H4O5, charge -2, SMILES O=C([O-])CCC(=O)C(=O)[O-]
- NH4(+) (MNXM729302; chebi:28938), H4N, charge 1, SMILES [H][N+]([H])([H])[H]
- 4-oxoglutaramate (MNXM4374; chebi:27467), C5H6NO4, charge -1, SMILES NC(=O)C(=O)CCC(=O)[O-]
- H2O (WATER; mnx:WATER), H2O, charge 0, SMILES [H]O[H]

The same reaction in each source database:
- BiGG HYNE (Hydrolysis (non-enzymatic)): 2-Oxoglutarate + Ammonium = H2O H2O + 4-oxoglutaramate
- KEGG R00270: 2-Oxoglutarate + Ammonia <=> 4-Oxoglutaramate + H2O
- MetaCyc RXN-7594: 4-oxoglutaramate + H2O => 2-oxoglutarate + ammonium
- ModelSEED rxn00201 (R00270; Hydrolysis (non-enzymatic)): NH3 + 2-Oxoglutarate = H2O + 4-Oxoglutaramate
- ModelSEED rxn35319 (Hydrolysis (non-enzymatic); R_HYNE): H2O + 4-Oxoglutaramate = NH3 + 2-Oxoglutarate
